Reaction: 2 4-hydroxybenzyl alcohol (MNXM107505) + H2O2 (MNXM732620) = 2 4-(Hydroxymethyl)phenoxy radical (MNXM1137153) + 2 H2O (WATER)
Not balanced or not checked.

The same reaction in each source database:
- SABIO-RK: H2O2 + 2 p-Hydroxybenzyl alcohol = 2 H2O + 2 4-(Hydroxymethyl)phenoxy radical

Names: peroxidase
EC numbers: 1.11.1.7 (peroxidase)
Source identifiers: SABIO-RK 11439
MetaNetX MNXR194718
